brassinosteroid biosynthesis II (MetaCyc pathway)

41 reactions in ModelSEED biochemistry, ordered through shared intermediates.

1. Campesterol <=> Campest-4-en-3beta-ol
  Delta5-3-ketosteroid isomerase, rxn07271; EC 5.3.3.1; dG'0 0.0 +/- 0.0 kcal/mol (eQuilibrator)
2. NAD + Campest-4-en-3beta-ol <=> NADH + H+ + Campest-4-en-3-one
  3-beta-hydroxysteroid dehydrogenase, rxn07272; dG'0 2.2 +/- 0.4 kcal/mol (eQuilibrator)
3. NADPH + H+ + Campest-4-en-3-one <=> NADP + 5alpha-Campestan-3-one
  Campest-4-en-3-one,NADPH:steroid 5alpha-reductase, rxn07273; EC 1.3.1.-, 1.3.99.-
4. NADPH + O2 + H+ + 5alpha-Campestan-3-one => H2O + NADP + 22alpha-Hydroxy-5alpha-campestan-3-one
  5alpha-Campestan-3-one,NADPH:brassinosteroid C22alpha-hydroxylase, rxn07286; EC 1.14.13.-
5. 22alpha-Hydroxy-5alpha-campestan-3-one => 3-Dehydro-6-deoxoteasterone
  22alpha-hydroxy-5alpha-campestan-3-one,NADPH:oxygen oxidoreductase (C-23-hydroxylating), rxn11687; EC 1.14.13.112
6. 3-Dehydro-6-deoxoteasterone => 2 H+ + (22R,23R)-22,23-Dihydroxy-campest-4-en-3-one
  R07790, rxn15704
7. NADPH + O2 + H+ + Campesterol => H2O + NADP + 22alpha-Hydroxy-campesterol
  Campesterol,NADPH:brassinosteroid C22alpha-hydroxylase, rxn07278; EC 1.14.13.-
8. 22alpha-Hydroxy-campesterol => 2 H+ + 22alpha-Hydroxy-campest-4-en-3-one
  22alpha-Hydroxy-campesterol:3-oxosteroid Delta5-Delta4-isomerase,NAD+ 3-oxidoreductase, rxn07279; dG'0 -11.3 +/- 0.6 kcal/mol (eQuilibrator)
9. NADPH + H+ + 22alpha-Hydroxy-campest-4-en-3-one <=> NADP + 22alpha-Hydroxy-5alpha-campestan-3-one
  22alpha-Hydroxy-campest-4-en-3-one,NADPH:steroid 5alpha-reductase, rxn07280; EC 1.3.1.-, 1.3.99.-
10. NADPH + O2 + H+ + 22alpha-Hydroxy-5alpha-campestan-3-one => H2O + NADP + 3-Dehydro-6-deoxoteasterone
  cytochrome P450 90C1, rxn21400; EC 1.14.13.112
11. 3-Dehydro-6-deoxoteasterone + Acceptor <=> (22R,23R)-22,23-Dihydroxy-campest-4-en-3-one + Donor-H2
  unnamed reaction, rxn41025
12. NADPH + O2 + H+ + Campestanol => H2O + NADP + 6-Deoxocathasterone
  Campesterol,NADPH:brassinosteroid C22alpha-hydroxylase, rxn07287; EC 1.14.13.-
13. O2 + 2 H+ + 6-Deoxocathasterone => H2O + 6-Deoxoteasterone
  6-Deoxocathasterone:brassinosteroid C23alpha-hydroxylase, rxn07281; EC 1.14.-.-
14. 6-Deoxoteasterone => 2 H+ + 3-Dehydro-6-deoxoteasterone
  6-Deoxoteasterone:brassinosteroid C3-oxidoreductase, rxn07282; EC 1.14.-.-; dG'0 -11.3 +/- 0.6 kcal/mol (eQuilibrator)
15. Campestanol => 2 H+ + 5alpha-Campestan-3-one
  R07466, rxn07298; dG'0 -11.3 +/- 0.6 kcal/mol (eQuilibrator)
16. O2 + 5alpha-Campestan-3-one + Reduced flavin <=> H2O + H+ + Flavin + 22alpha-Hydroxy-5alpha-campestan-3-one
  unnamed reaction, rxn45073
17. O2 + 22alpha-Hydroxy-5alpha-campestan-3-one + Reduced flavin <=> H2O + H+ + Flavin + 3-Dehydro-6-deoxoteasterone
  unnamed reaction, rxn40729; EC 1.14.14.147
18. 3-epi-6-Deoxocathasterone => 6-Deoxotyphasterol
  3-epi-6-deoxocathasterone,NADPH:oxygen oxidoreductase (C-23-hydroxylating), rxn11688; EC 1.14.13.-, 1.14.13.112
19. 6-Deoxotyphasterol => 2 H+ + 3-Dehydro-6-deoxoteasterone
  R07473, rxn07305; dG'0 -11.3 +/- 0.6 kcal/mol (eQuilibrator)
20. 3-epi-6-Deoxocathasterone => 2 H+ + 22alpha-Hydroxy-5alpha-campestan-3-one
  R07788, rxn15702; dG'0 -11.3 +/- 0.6 kcal/mol (eQuilibrator)
21. NADPH + O2 + H+ + 3-epi-6-Deoxocathasterone => H2O + NADP + 6-Deoxotyphasterol
  RXN-11531.v, rxn21916; EC 1.14.13.-
22. 6-Deoxotyphasterol + Acceptor <=> 3-Dehydro-6-deoxoteasterone + Donor-H2
  unnamed reaction, rxn46427
23. Campestanol + Acceptor <=> 5alpha-Campestan-3-one + Donor-H2
  unnamed reaction, rxn41340
24. O2 + Campesterol + Reduced flavin <=> H2O + H+ + Flavin + 22alpha-Hydroxy-campesterol
  unnamed reaction, rxn42382
25. NADPH + O2 + H+ + 22alpha-Hydroxy-campesterol => H2O + NADP + (22R,23R)-22,23-Dihydroxycampesterol
  22alpha-hydroxy-campesterol,NADPH:oxygen oxidoreductase (C-23-hydroxylating), rxn15700; EC 1.14.13.-, 1.14.13.112
26. (22R,23R)-22,23-Dihydroxycampesterol => 2 H+ + (22R,23R)-22,23-Dihydroxy-campest-4-en-3-one
  R07789, rxn15703; dG'0 -11.3 +/- 0.6 kcal/mol (eQuilibrator)
27. O2 + 3-epi-6-Deoxocathasterone + Reduced flavin <=> H2O + H+ + Flavin + 6-Deoxotyphasterol
  unnamed reaction, rxn44165
28. O2 + Campestanol + Reduced flavin <=> H2O + H+ + Flavin + 6-Deoxocathasterone
  unnamed reaction, rxn47192
29. 6-Deoxocathasterone => 2 H+ + 22alpha-Hydroxy-5alpha-campestan-3-one
  R07472, rxn07304; dG'0 -11.3 +/- 0.6 kcal/mol (eQuilibrator)
30. 3-epi-6-Deoxocathasterone + Acceptor <=> 22alpha-Hydroxy-5alpha-campestan-3-one + Donor-H2
  unnamed reaction, rxn47810; EC 1.1.99.M2
31. NADPH + O2 + H+ + Campest-4-en-3-one => H2O + NADP + 22alpha-Hydroxy-campest-4-en-3-one
  Campest-4-en-3-one,NADPH:brassinosteroid C22alpha-hydroxylase, rxn07285; EC 1.14.13.-
32. NADPH + O2 + H+ + 22alpha-Hydroxy-campest-4-en-3-one => H2O + NADP + (22R,23R)-22,23-Dihydroxy-campest-4-en-3-one
  22alpha-hydroxy-campest-4-en-3-one,NADPH:oxygen oxidoreductase (C-23-hydroxylating), rxn15701; EC 1.14.13.-, 1.14.13.112
33. Campest-4-en-3beta-ol => 2 H+ + Campest-4-en-3-one
  RXN-710.c, rxn24245; EC 1.1.1.145; dG'0 -11.3 +/- 0.6 kcal/mol (eQuilibrator)
34. O2 + Campest-4-en-3-one + Reduced flavin <=> H2O + H+ + Flavin + 22alpha-Hydroxy-campest-4-en-3-one
  unnamed reaction, rxn42242
35. O2 + 22alpha-Hydroxy-campest-4-en-3-one + Reduced flavin <=> H2O + H+ + Flavin + (22R,23R)-22,23-Dihydroxy-campest-4-en-3-one
  unnamed reaction, rxn41650
36. O2 + 22alpha-Hydroxy-campesterol + Reduced flavin <=> H2O + H+ + Flavin + (22R,23R)-22,23-Dihydroxycampesterol
  unnamed reaction, rxn41596
37. (22R,23R)-22,23-Dihydroxycampesterol + Acceptor <=> (22R,23R)-22,23-Dihydroxy-campest-4-en-3-one + Donor-H2
  unnamed reaction, rxn42271; EC 1.1.99.M3
38. O2 + 6-Deoxocathasterone + Reduced flavin <=> H2O + H+ + Flavin + 6-Deoxoteasterone
  unnamed reaction, rxn41951
39. 6-Deoxoteasterone + Acceptor <=> 3-Dehydro-6-deoxoteasterone + Donor-H2
  unnamed reaction, rxn47194
40. 6-Deoxocathasterone + Acceptor <=> 22alpha-Hydroxy-5alpha-campestan-3-one + Donor-H2
  unnamed reaction, rxn43796
41. 22alpha-Hydroxy-campesterol + Acceptor <=> 22alpha-Hydroxy-campest-4-en-3-one + Donor-H2
  unnamed reaction, rxn47604; EC 1.1.99.M1

Classes: Brassinosteroid Biosynthesis; Plant Hormone Biosynthesis; Hormone Biosynthesis

Contained in: superpathway of C28 brassinosteroid biosynthesis